Protein: Fosl1 (FOS like 1, AP-1 transcription factor subunit)
Species: Rattus norvegicus
Database: PhosphoSitePlus regulatory sites
Protein type: DNA-binding; Transcription factor
UniProt: P10158

Modified sites with a known effect (1):
- T231 phosphorylation: LMTTPSLtPFTPSLV | function: activity, induced | process: transcription, induced | PMID 11756554
